Curated chemical-gene interactions, Comparative Toxicogenomics Database
Organism: Mus musculus

The compound results in decreased expression of mRNA:
- Acot2, Cd36, Fabp2, Fabp3, Fabp7, Fbp1, G6pdx, Gpd1, Gpd2, Pck1, Pcx, Slc27a2, Slc27a5 (PMID 24893713)

The compound results in increased activity of protein:
- Ephx1 (PMID 3621371)
- Pparg (PMID 24893713)

The compound results in decreased activity of protein:
- Ppara (PMID 24893713)

The compound results in increased expression of mRNA:
- Pparg (PMID 24893713)

Interactions in context:
- PPARA gene mutant form affects the susceptibility to the compound (PMID 24893713)

Effects on cell and tissue processes:
- the compound results in decreased swimming behavior (PMID 24893713)
- PPARA gene mutant form affects the reaction [the compound results in decreased swimming behavior] (PMID 24893713)

Compound: 2,4-dinitrotoluene (MeSH C016403)
